MER1 (SGD:S000005154)
Organism: Saccharomyces cerevisiae S288C
Type: Gene Ontology causal activity model

Annotated activities:
- MER1 has U1 snRNP binding [PMID 10983980]
- MER1 has mRNA binding [PMID 10983980]
- MER1 acts in positive regulation of mRNA splicing, via spliceosome [PMID 10983980]
- MER1 acts in reciprocal meiotic recombination [PMID 2659434]
Other statements:
- MER1 (located in nucleus) [PMID 7891689]